# (Gal)1 (GlcNAc)5 (LFuc)1 (Man)3
KEGG glycan G00445

Properties
  Mass: 1828.7
  Composition: (Gal)1 (GlcNAc)5 (LFuc)1 (Man)3

Cross-references
  CCSD
  :
  6475
  6864
  6980
  6981
  6982
  6983
  6985
  6986
  6989
  6990
  7040
  11871
  20976
  26645
  32295
  33752
  37126
  37715
  41963
  45063
  49226
  GlyTouCan:
  G92575UZ
  JCGGDB:
  JCGG-STR008076

References
  Yamashita K et al. Characteristics of asparagine-linked sugar chains of sphingolipid activator protein 1 purified from normal human liver and GM1 gangliosidosis (type 1) liver. Biochemistry 29:3030-9 (1990) PMID:2110822
